Ligand: Q810G6
Organism: Mus musculus

Receptors in cell-cell communication lists:
1. Ifnar1 (Interferon alpha/beta receptor 1): listed by OmniPath ligrecextra; stimulation; PMID 21856167, 8181059, 1834641, 17174979, 7623815, 11698684, 7592797, 21854986, 7932753, 23331499, 9334213
2. Ifnar2 (Interferon alpha/beta receptor 2): listed by OmniPath ligrecextra; stimulation; PMID 10984492, 10395669, 10339405, 11278538, 21856167, 11888273, 17001036, 17174979, 21854986, 7623815, 11698684, 8969169, 20496919, 8181059, 21819146, 18027911, 23331499